Pathway figure: Pre-sensitization via the indirect T cell-allorecognition pathway
Paper: Clinical Significance of Shared T Cell Epitope Analysis in Early De Novo Donor-Specific Anti-HLA Antibody Production After Kidney Transplantation and Comparison With Shared B cell Epitope Analysis. Toshihide Tomosugi, et al. Front Immunol. 2021;12:621138. PMC8061417, F1
Possible Homo sapiens genes, matched automatically to the figure's text: APC, CD4

Caption: Mechanisms of pre-sensitization via the indirect T cell-allorecognition pathway. (1) A patient is first exposed to foreign HLAs by pre-sensitizing events, such as blood transfusion, pregnancy, or prior organ transplantation. (2) The foreign HLAs are processed into smaller peptides by the patient’s antigen-presenting cells. Among them, non-self peptides are loaded onto the recipient HLA class II, and the antigens are presented on the cell surface. (3) Patient’s naïve CD4+ T-helper cells recognize T cell epitopes consisting of the foreign-HLA-derived peptide in the context of recipient HLA class II (pHLA), which allows naive CD4+ T-helper cells to differentiate into memory cells. (4) These memory CD4+ T cells lead to an enhanced rapid response after second encounters with the same pHLAs derived from the donor HLA. The donor-reactive memory CD4+ T-helper cells were considered to be positive if the foreign-HLA-derived pHLAs were shared with donor-HLA-derived pHLAs, and negative if not shared.
